KU-55933
Type: synthetic organic

Targets:
1. ATM serine/threonine kinase [ATM] (inhibitor, inhibition, selective; pKi 8.7; human; PMID 15604286)
2. ATM serine/threonine kinase [ATM] (inhibitor, inhibition, selective; pIC50 7.9; human; PMID 15604286)